# Con
Organism: Drosophila melanogaster
Protein name: Connectin

Ligands in cell-cell communication lists:
1. Con (Connectin): listed by FlyPhoneDB2; other; high rank; annotation